Pathway figure: Herpesviruses and the Type III Interferon System
Paper: Herpesviruses and the Type III Interferon System. Yue Yin, et al. Virol Sin. 2021 Aug;36(4):577-587. PMC8379308, F1
Text mining of the figure suggests these Homo sapiens genes: MAVS, MED23, IRF7, ANKRD1, IRF3, TLR3, TLR9, TRO, STAT1, STAT2, IFNAR1, JAK1, JAK2, IRF9, TYK2

Caption: Pathway of Type III IFN induction and signaling, and interaction of type III IFN with HSV. HSV molecular patterns are recognized by TLR3 and TLR9 in the endosome and/or MDA5 in the cytoplasm, leading to the activation of the NF-κB, IRF3 and IRF7 transcription factors and their subsequent translocation to the nucleus where they stimulate IFN-λ gene transcription. Med23 and ANKRD1 are direct targets of IRF7 and IRF3 respectively and upregulate type III IFN expression. Secreted IFN-λ binds to a heterodimeric receptor composed of the IFNLR1 and IL-10RB receptor chains. IFN-λ binding leads to activation of JAK1/TYK2, which in turn leads to tyrosine phosphorylation of STAT1 and STAT2, resulting in the formation of STAT1–STAT2 heterodimers. Subsequently, STAT1–STAT2 heterodimers associate with IRF9, forming the ISGF3 complex, which then moves to the nucleus and triggers expression of interferon-stimulated genes (ISGs).
